MNXR203496: reaction in the MetaNetX namespace

Reaction: acetyl-CoA + L-Cysteinyl-tRNA(Cys) = N-acetyl-L-cysteinyl-tRNA(Cys) + CoA
Not balanced or not checked.
Compounds:
- acetyl-CoA (MNXM1104266; chebi:57288), C23H34N7O17P3S, charge -4, SMILES CC(=O)SCCNC(=O)CCNC(=O)[C@H](O)C(C)(C)COP(=O)([O-])OP(=O)([O-])OC[C@H]1O[C@@H](N2C=NC3=C2N=CN=C3N)[C@H](O)[C@@H]1OP(=O)([O-])[O-]
- L-Cysteinyl-tRNA(Cys) (MNXM729658; biggM:cystrna), C13H17N6O4S*, charge 0, SMILES [*]CC1OC(N2C=NC3=C2N=CN=C3N)C(OC(=O)C(N)CS)C1O
- N-acetyl-L-cysteinyl-tRNA(Cys) (MNXM1563487; rheaG:19804)
- CoA (MNXM727276; chebi:57287), C21H32N7O16P3S, charge -4, SMILES CC(C)(COP(=O)([O-])OP(=O)([O-])OC[C@H]1O[C@@H](N2C=NC3=C2N=CN=C3N)[C@H](O)[C@@H]1OP(=O)([O-])[O-])[C@@H](O)C(=O)NCCC(=O)NCCS

The same reaction in each source database:
- Rhea 82067: L-cysteinyl-tRNA(Cys) + acetyl-CoA = N-acetyl-L-cysteinyl-tRNA(Cys) + CoA + H(+)
